iEC1356_Bl21DE3: Methionine Metabolism
Organism: Escherichia coli BL21(DE3)
14 reactions and 14 genes.
The model file names no subsystems; reactions are grouped by the subsystem or pathway that their identifiers have in BiGG, VMH, KEGG or MetaCyc, so a group may be only a fragment of its pathway.

1. S-adenosylhomocysteine nucleosidase, EC 3.2.2.9
   S-Adenosyl-L-homocysteine + H2O => Adenine + S-Ribosyl-L-homocysteine  (cytosol)
   Genes: ECD_RS00825

2. S-ribosylhomocysteine cleavage enzyme, EC 4.4.1.21
   S-Ribosyl-L-homocysteine => 4,5-dihydroxy-2,3-pentanedione + L-Homocysteine  (cytosol)
   Genes: ECD_RS13240

3. 4,5-dihydroxy-2,3-pentanedione cyclization (spontaneous)
   4,5-dihydroxy-2,3-pentanedione => (2R,4S)-2-methyl-2,4-dihydroxydihydrofuran-3-one  (cytosol)
   Genes: none (spontaneous)

4. (2R,4S)-2-methyl-2,3,3,4-tetrahydroxytetrahydrofuran synthesis (spontaneous)
   H2O + (2R,4S)-2-methyl-2,4-dihydroxydihydrofuran-3-one => (2R,4S)-2-methyl-2,3,3,4-tetrahydroxytetrahydrofuran  (cytosol)
   Genes: none (spontaneous)

5. 4,5-dihydroxy-2,3-pentanedione cyclization (spontaneous)
   4,5-dihydroxy-2,3-pentanedione => H2O + 4-hydroxy-5-methyl-3(2H)-furanone  (cytosol)
   Genes: none (spontaneous)

6. Methionine synthase, EC 2.1.1.13
   5-Methyltetrahydrofolate + L-Homocysteine => H+ + L-Methionine + 5,6,7,8-Tetrahydrofolate  (cytosol)
   Genes: ECD_RS20460 or ECD_RS19395

7. Methionine oxidation (spontaneous)
   Hydrogen peroxide + L-Methionine => H2O + L-Methionine Sulfoxide  (cytosol)
   Genes: none (spontaneous)

8. L-methionine-S-oxide reductase, EC 1.8.4.14, 1.8.4.13
   L-Methionine Sulfoxide + Reduced thioredoxin => H2O + L-Methionine + Oxidized thioredoxin  (cytosol)
   Genes: (ECD_RS21540 and ECD_RS12890) or (ECD_RS21540 and ECD_RS19125) or (ECD_RS17780 and ECD_RS12890) or (ECD_RS17780 and ECD_RS19125)

9. Methionine oxidation 2 (spontaneous)
   Hydrogen peroxide + L-Methionine => H2O + L-methionine-R-sulfoxide  (cytosol)
   Genes: none (spontaneous)

10. L-methionine-R-sulfoxide reductase, EC 1.8.4.14
   L-methionine-R-sulfoxide + Reduced thioredoxin => H2O + L-Methionine + Oxidized thioredoxin  (cytosol)
   Genes: (ECD_RS09170 and ECD_RS12890) or (ECD_RS09170 and ECD_RS19125)

11. Methionine adenosyltransferase, EC 2.5.1.6
   ATP + H2O + L-Methionine => S-Adenosyl-L-methionine + Phosphate + Diphosphate  (cytosol)
   Genes: ECD_RS14485

12. Homoserine O-succinyltransferase, EC 2.3.1.46
   L-Homoserine + Succinyl-CoA => CoA + O-Succinyl-L-homoserine  (cytosol)
   Genes: ECD_RS20425

13. O-succinylhomoserine lyase (L-cysteine), EC 2.5.1.48
   L-Cysteine + O-Succinyl-L-homoserine => L-Cystathionine + H+ + Succinate  (cytosol)
   Genes: ECD_RS20050

14. Cystathionine b-lyase, EC 4.4.1.8
   L-Cystathionine + H2O => L-Homocysteine + Ammonium + Pyruvate  (cytosol)
   Genes: ECD_RS08350 or ECD_RS14990

Genes: ECD_RS00825, ECD_RS08350, ECD_RS14990, ECD_RS20425, ECD_RS14485, ECD_RS20460, ECD_RS19395, ECD_RS21540, ECD_RS12890, ECD_RS19125, ECD_RS17780, ECD_RS09170, ECD_RS13240, ECD_RS20050